MNXR178013: thiazole synthase

Reaction: 2-[(2R,5Z)-2-carboxy-4-methylthiazol-5(2H)-ylidene]ethyl phosphate (MNXM1368923) + C-terminal Gly-Gly residue (MNXM727945) + 2 H2O (WATER) = 2-iminoacetate (MNXM1984) + 1-deoxy-D-xylulose 5-phosphate (MNXM622) + Thiocarboxyadenylated-ThiS-Proteins (MNXM730271)
Not balanced or not checked.
EC numbers: 2.8.1.10 (thiazole synthase)

The same reaction in each source database:
- ModelSEED rxn27289 (thiazole synthase; THIAZOLSYN2-RXN.c): 1-deoxy-D-xylulose5-phosphate + Iminoglycine + Thiocarboxyadenylated-ThiS-Proteins = 2 H2O + H+ + 2-[(2R,5Z)-2-Carboxy-4-methylthiazol-5(2H)-ylidene]ethyl phosphate + Thi-S
